MNXR204923: reaction in the MetaNetX namespace

Reaction: GD1b (MNXM1563986) [side 1] = GD1b (MNXM1563986) [side 2]
Mass and charge balanced. Transport between compartments.
Compounds:
- GD1b (MNXM1563986; vmhM:gd1b_hs), C67H111N4O39*, charge -2, SMILES [*]C(=O)N[C@@H](CO[C@@H]1O[C@H](CO)[C@@H](O[C@@H]2O[C@H](CO)[C@H](O[C@@H]3O[C@H](CO)[C@H](O)[C@H](O[C@@H]4O[C@H](CO)[C@H](O)[C@H](O)[C@H]4O)[C@H]3NC(C)=O)[C@H](O[C@]3(C(=O)[O-])C[C@H](O)[C@@H](NC(C)=O)[C@H]([C@H](O)[C@@H](CO)O[C@]4(C(=O)[O-])C[C@H](O)[C@@H](NC(C)=O)[C@H]([C@H](O)[C@H](O)CO)O4)O3)[C@H]2O)[C@H](O)[C@H]1O)[C@H](O)/C=C/CCCCCCCCCCCCC

The same reaction in each source database:
- VMH GD1Btl: GD1b [cytosol] => GD1b [lysosome]
